Succinylcholine
organism not stated, Comparative Toxicogenomics Database, MeSH D013390

Interactions in context:
- BCHE protein results in increased hydrolysis of Succinylcholine (PMID 15688329)
- BCHE protein results in increased metabolism of and results in decreased activity of Succinylcholine (PMID 9890196)
